Regulated entity: GATOR2
Type: complex
Organism: Homo sapiens
Identifier: SIGNOR-C193
Members: SEC13, WDR59, SEH1L, WDR24, MIOS

Curated causal relations that act on it:
SESN1 (Sestrin-1) down-regulates the activity of GATOR2 (complex) by binding.
  Evidence (PMID 25457612; Mus musculus, MEF cell): We describe AMPK-independent mechanism of mTORC1 regulation by the Sestrins, in which the Sestrins inhibit mTORC1 localization to the lysosomes in a Rag-dependent manner through an interaction with GATOR2

SESN2 (Sestrin-2) down-regulates the activity of GATOR2 (complex) by binding.
  Evidence (PMID 25457612; Mus musculus, MEF cell): We describe AMPK-independent mechanism of mTORC1 regulation by the Sestrins, in which the Sestrins inhibit mTORC1 localization to the lysosomes in a Rag-dependent manner through an interaction with GATOR2

SESN3 (Sestrin-3) down-regulates the activity of GATOR2 (complex) by binding.
  Evidence (PMID 25457612; Mus musculus, MEF cell): We describe AMPK-independent mechanism of mTORC1 regulation by the Sestrins, in which the Sestrins inhibit mTORC1 localization to the lysosomes in a Rag-dependent manner through an interaction with GATOR2

MIOS (GATOR2 complex protein MIOS) is a component of GATOR2 (complex).
  Evidence (PMID 23723239; Homo sapiens): Here, we identify GATOR as a complex that interacts with the Rags and is composed of two subcomplexes we call GATOR1 and 2. Inhibition of GATOR1 subunits (DEPDC5, Nprl2, and Nprl3) makes mTORC1 signaling resistant to amino acid deprivation. In contrast, inhibition of GATOR2 subunits (Mios, WDR24, WDR59, Seh1L, Sec13) suppresses mTORC1 signaling and epistasis analysis shows that GATOR2 negatively regulates DEPDC5

SEC13 (Protein SEC13 homolog) is a component of GATOR2 (complex).
  Evidence (PMID 23723239; Homo sapiens): Here, we identify GATOR as a complex that interacts with the Rags and is composed of two subcomplexes we call GATOR1 and 2. Inhibition of GATOR1 subunits (DEPDC5, Nprl2, and Nprl3) makes mTORC1 signaling resistant to amino acid deprivation. In contrast, inhibition of GATOR2 subunits (Mios, WDR24, WDR59, Seh1L, Sec13) suppresses mTORC1 signaling and epistasis analysis shows that GATOR2 negatively regulates DEPDC5

SEH1L (Nucleoporin SEH1) is a component of GATOR2 (complex).
  Evidence (PMID 23723239; Homo sapiens): Here, we identify GATOR as a complex that interacts with the Rags and is composed of two subcomplexes we call GATOR1 and 2. Inhibition of GATOR1 subunits (DEPDC5, Nprl2, and Nprl3) makes mTORC1 signaling resistant to amino acid deprivation. In contrast, inhibition of GATOR2 subunits (Mios, WDR24, WDR59, Seh1L, Sec13) suppresses mTORC1 signaling and epistasis analysis shows that GATOR2 negatively regulates DEPDC5

WDR24 (GATOR2 complex protein WDR24) is a component of GATOR2 (complex).
  Evidence (PMID 23723239; Homo sapiens): Here, we identify GATOR as a complex that interacts with the Rags and is composed of two subcomplexes we call GATOR1 and 2. Inhibition of GATOR1 subunits (DEPDC5, Nprl2, and Nprl3) makes mTORC1 signaling resistant to amino acid deprivation. In contrast, inhibition of GATOR2 subunits (Mios, WDR24, WDR59, Seh1L, Sec13) suppresses mTORC1 signaling and epistasis analysis shows that GATOR2 negatively regulates DEPDC5

WDR59 (GATOR2 complex protein WDR59) is a component of GATOR2 (complex).
  Evidence (PMID 23723239; Homo sapiens): Here, we identify GATOR as a complex that interacts with the Rags and is composed of two subcomplexes we call GATOR1 and 2. Inhibition of GATOR1 subunits (DEPDC5, Nprl2, and Nprl3) makes mTORC1 signaling resistant to amino acid deprivation. In contrast, inhibition of GATOR2 subunits (Mios, WDR24, WDR59, Seh1L, Sec13) suppresses mTORC1 signaling and epistasis analysis shows that GATOR2 negatively regulates DEPDC5